ATP5F1B: pathway-derived functional interactions
Reactome functional interaction network. Organism: Homo sapiens.

- ATP5F1B is acted on by [expression control] SP1.
- ATP5F1B is functionally linked, without direction, to [same complex, shared input] CLPP, CLPX, LONP1.
- ATP5F1B is functionally linked, without direction, to [same complex] ATP5F1A, ATP5F1C, ATP5F1D, ATP5F1E, ATP5MC1, ATP5MC2, ATP5MC3, ATP5ME, ATP5MF, ATP5MG, ATP5MJ, ATP5MK, ATP5PB, ATP5PD, ATP5PF, ATP5PO, DMAC2L, MT-ATP6, MT-ATP8.